Source: MetaCyc pathway diagram

Processes:
1. syringate + a tetrahydrofolate => a 5-methyltetrahydrofolate + 3-O-methylgallate
   catalysed by: DesA
2. 3-O-methylgallate + O2 => H+ + 4-carboxy-2-hydroxy-6-methoxy-6-oxohexa-2,4-dienoate
   catalysed by: DesZ; protocatechuate 4,5-dioxygenase (LigA, LigB)
3. H2O + 4-carboxy-2-hydroxy-6-methoxy-6-oxohexa-2,4-dienoate => (1Z,3Z)-4-hydroxybuta-1,3-diene-1,2,4-tricarboxylate + H+ + MeOH
4. (1Z,3Z)-4-hydroxybuta-1,3-diene-1,2,4-tricarboxylate => (1E,3E)-4-hydroxybuta-1,3-diene-1,2,4-tricarboxylate
5. 3-O-methylgallate + a tetrahydrofolate => a 5-methyltetrahydrofolate + gallate
   catalysed by: LigM
6. gallate + O2 => 2 H+ + (1E)-4-oxobut-1-ene-1,2,4-tricarboxylate
   catalysed by: GalA; PMD (protocatechuate 4,5-dioxygenase β subunit, protocatechuate 4,5-dioxygenase α subunit); DesB
7. 3-O-methylgallate + O2 => H+ + MeOH + 2-pyrone-4,6-dicarboxylate
   catalysed by: DesZ; protocatechuate 4,5-dioxygenase (LigA, LigB); PMD (protocatechuate 4,5-dioxygenase β subunit, protocatechuate 4,5-dioxygenase α subunit)
8. 2-pyrone-4,6-dicarboxylate + H2O <=> (1E)-4-oxobut-1-ene-1,2,4-tricarboxylate + H+
   catalysed by: 2-pyrone-4,6-dicarboxylate hydrolase; ProL (inhibited by Zn2+, Co2+, Mn2+, Cu2+, p-chloromercuribenzoate, Hg2+); PmdD (inhibited by Zn2+, Co2+, Mn2+, Cu2+); LigI (inhibited by 5,5'-dithio-bis-2-nitrobenzoate, Zn2+, N-ethylmaleimide)
9. (1E)-4-oxobut-1-ene-1,2,4-tricarboxylate => (1E,3E)-4-hydroxybuta-1,3-diene-1,2,4-tricarboxylate
   catalysed by: GalD
10. (1E,3E)-4-hydroxybuta-1,3-diene-1,2,4-tricarboxylate + H2O <=> 2-hydroxy-4-oxobutane-1,2,4-tricarboxylate
   catalysed by: GalB; LigJ (needs or is activated by cys) (inhibited by Hg2+); PmdE; ProH (inhibited by Zn2+, Hg2+, p-chloromercuribenzoate, copper sulfate)
11. 2-hydroxy-4-oxobutane-1,2,4-tricarboxylate <=> oxaloacetate + pyruvate
   catalysed by: PmdF; LigK (needs or is activated by Mg2+) (inhibited by N-ethylmaleimide, Hg2+, oxaloacetate); GalC (needs or is activated by Mg2+, Mn2+) (inhibited by oxaloacetate); ProA (needs or is activated by Mg2+) (inhibited by oxaloacetate, Hg2+, p-chloromercuribenzoate)
12. oxaloacetate + H+ => pyruvate + CO2
   catalysed by: LigK; Eda; NAD+-dependent malic enzyme, mitochondrial; ProA; MaeE

The pathway described above is: syringate degradation

Identifier: PWY-6339
